Curated chemical-gene interactions, Comparative Toxicogenomics Database
Organism: Homo sapiens

The compound results in decreased expression of:
- BCL2 (PMID 15485790)

The compound results in decreased expression of protein:
- BCL2 (PMID 11342237)

The compound results in increased expression of:
- TP53 (PMID 15485790)

The compound results in increased expression of protein:
- TP53 (PMID 11342237)

Interactions in context:
- the compound inhibits the reaction [Adenosine Diphosphate Ribose results in increased activity of TRPM2 protein] (PMID 22750002)

Compound: Selenium Oxides (MeSH D064588)
